RHEA:78747: alpha-L-rhamnosyl-(1->4)-beta-D-glucuronate lyase

Enzyme classification: EC 4.2.2.28, alpha-L-rhamnosyl-(1->4)-beta-D-glucuronate lyase
Equation: an alpha-L-rhamnosyl-(1->4)-beta-D-glucuronide = a 4-deoxy-alpha-L-threo-hex-4-enopyranuronoside + L-rhamnopyranose
Left side:
- an alpha-L-rhamnosyl-(1->4)-beta-D-glucuronide [α-L-rhamnosyl-(1→4)-β-D-glucuronide]: CHEBI:229551; formula C12H18O11R, charge -1; SMILES *O[C@@H]1O[C@H](C(=O)[O-])[C@@H](O)[C@H](O[C@@H]2O[C@@H](C)[C@H](O)[C@@H](O)[C@H]2O)[C@H]1O
Right side:
- a 4-deoxy-alpha-L-threo-hex-4-enopyranuronoside [4-deoxy-α-L-threo-hex-4-enopyranuronoside]: CHEBI:229553; formula C6H6O6R, charge -1; SMILES *O[C@@H]1OC(C(=O)[O-])=C[C@H](O)[C@H]1O
- L-rhamnopyranose: CHEBI:62346; formula C6H12O5, charge 0; SMILES C[C@@H]1OC(O)[C@H](O)[C@H](O)[C@H]1O
Reaction SMILES (left to right): *O[C@@H]1O[C@H](C(=O)[O-])[C@@H](O)[C@H](O[C@@H]2O[C@@H](C)[C@H](O)[C@@H](O)[C@H]2O)[C@H]1O>>*O[C@@H]1OC(C(=O)[O-])=C[C@H](O)[C@H]1O.C[C@@H]1OC(O)[C@H](O)[C@H](O)[C@H]1O
Status: approved, chemically balanced.
Cross-references: MetaCyc RXN-23707

Literature: PMID:34303708
